A KEGG ortholog group

[Reactions catalysed]
Acetyl-CoA + L-Homoserine <=> CoA + O-Acetyl-L-homoserine (R01776)
Succinyl-CoA + L-Homoserine <=> CoA + O-Succinyl-L-homoserine (R01777)

[Pathways]
Cysteine and methionine metabolism (map00270)
Sulfur metabolism (map00920)
Metabolic pathways (map01100)
Biosynthesis of secondary metabolites (map01110)
Microbial metabolism in diverse environments (map01120)
Biosynthesis of amino acids (map01230)

[Modules]
Methionine biosynthesis, aspartate => homoserine => methionine (M00017)

[Functional classification]
Enzymes > 2. Transferases > 2.3  Acyltransferases > 2.3.1  Transferring groups other than aminoacyl groups > 2.3.1.31  homoserine O-acetyltransferase
Enzymes > 2. Transferases > 2.3  Acyltransferases > 2.3.1  Transferring groups other than aminoacyl groups > 2.3.1.46  homoserine O-succinyltransferase

Name of this ortholog: homoserine O-acetyltransferase/O-succinyltransferase
KEGG ortholog K00641
Symbol: metX
EC: 2.3.1.31, 2.3.1.46

[Genes in model organisms]
Saccharomyces cerevisiae (budding yeast): MET2
Schizosaccharomyces pombe (fission yeast): met6
Mycobacterium tuberculosis H37Rv: metA
Pseudomonas aeruginosa PAO1: metX

[Cross-references]
COG: COG2021
GO: 0004414 0008899

[References]
Bastard K et al. Parallel evolution of non-homologous isofunctional enzymes in methionine biosynthesis. Nat Chem Biol 13:858-866 (2017) doi:10.1038/nchembio.2397
